Candidate Homo sapiens genes, from OCR of the figure and alias matching: TLR1, TLR3, TLR4, TLR5, TLR6, TLR8, TLR9, TLR2, TLR7, TLR10, IL1B, IL18, MAPK8, MAPK9, MAPK10, NFKB1, NFKB2, REL, RELA, RELB, NLRP3

Caption: Activation of the NLRP3 inflammasome signaling pathway requires two signals. The signal 1 or priming (left) is provided by the activation of TLRs or cytokine receptors, leading to the NF-κB activation that upregulates the levels of several inflammasome components such as the protein NLRP3, proIL-1β and proIL-18. In addition, during the priming step, JNK-mediated phosphorylation occurs at S194 of NLRP3. Signal 2 or activation (right) is provided by any of numerous PAMPs or DAMPs including virus, cholesterol, potassium efflux, reactive oxygen species (ROS), extracellular ATP and lysosomal dysfunction, among others. ASC, an adaptor protein, recruits NLRP3 and procaspase-1 to form the NLRP3 inflammasome complex. Caspase 1 promotes the processing of interleukins for its subsequent release.
Paper: NLRP3 Inflammasome: Potential Role in Obesity Related Low-Grade Inflammation and Insulin Resistance in Skeletal Muscle. Gonzalo Jorquera, et al. Int J Mol Sci. 2021 Mar;22(6):3254. PMC8005007, F3
Pathway figure: Activation of the NLRP3 inflammasome signaling pathway requires two signals
